Organism: Francisella tularensis subsp. holarctica (strain LVS)

Sub-pathway: sn-glycerol 3-phosphate from glycerol
Step 1 of 1: Glycerol kinase, gene glpK (FTL_1644), UniProt Q2A1W9, EC 2.7.1.30
  glycerol + ATP = sn-glycerol 3-phosphate + ADP + H(+) [RHEA:21644]
  Regulation: Inhibited by fructose 1,6-bisphosphate (FBP).
  Function: Key enzyme in the regulation of glycerol uptake and metabolism. Catalyzes the phosphorylation of glycerol to yield sn-glycerol 3-phosphate.
  Evidence for the pathway: by sequence model

Pathway: glycerol degradation via glycerol kinase pathway (polyol metabolism) in Francisella tularensis subsp. holarctica (strain LVS).
